Organism: Homo sapiens

Receptors in cell-cell communication lists:
1. LPAR1 (Lysophosphatidic acid receptor 1): listed by NicheNet v1; predicted
2. P2RY12 (P2Y purinoceptor 12): listed by NicheNet v1; predicted
3. SCARA3 (Scavenger receptor class A member 3): listed by NicheNet v1; predicted

Ligand: CMTM6
Protein name: CKLF-like MARVEL transmembrane domain-containing protein 6